Signaling pathway of the AMH protein
Anti-Müllerian Hormone: A Valuable Addition to the Toolbox of the Pediatric Endocrinologist. Nathalie Josso, et al. Int J Endocrinol. 2013;2013:674105. PMC3870610, F8

Signaling pathway of the AMH protein. Model showing how processing of AMH may regulate the assembly of the receptor signaling complex. Cleavage of full-length AMH results in a conformational change in the C-terminal domain, indicated by the shape and color change, which allows binding of AMRH-II. Binding of AMHRII induces dissociation of the proregion via a negative allosteric interaction between the receptor- and proregion-binding sites on the C-terminal dimer, indicated by the shape change. Results presented in this paper are consistent with proregion dissociation occurring before type I receptor engagement, but this has not been proven. Type I and II receptor-binding sites on the C-terminal dimer are indicated by either a I or a II; black labels indicate sites on the front of the dimer, and white labels indicate sites on the back of the dimer. From [], Copyright The Endocrine Society, 2010, with permission.

Possible Homo sapiens genes, matched automatically to the figure's text: AMH, AMHR2, SMAD4, SMAD5, SMAD1
